Synthesis process of RuPc-BSA and the mechanism of alleviating HHBI
Tile: Construction of a specific nanoprobe for scavenging ROS in hypobaric hypoxia induced brain injury of mice. Xiaobo Wang, et al. Heliyon. 2024 Oct 30;10(20). PMC11620081, F1

The synthesis process of RuPc-BSA and the mechanism of alleviating HHBI. (A) The synthesis principle of RuPc-BSA and its schematic diagram alleviating oxidative stress damage in HHBI mice by targeting CO release, reducing ROS production and activating Nrf2/Keap1 signaling pathway. (B) Construction process of HHBI mouse model and treatment by RuPc-BSA

Automatic matches of the figure's words to Homo sapiens gene names (unchecked): KEAP1, GABPA, NFE2L2, SARDH, SDHB, SORD, SDS, LDHA, LDHB, LDHC, SOD1, SOD2, SOD3, IRF6
